Receptor: Itga10+Itgb1
Organism: Mus musculus

Ligands in cell-cell communication lists:
1. Col1a1 (Collagen alpha-1(I) chain): listed by CellChatDB v2, LIANA mouse consensus; COLLAGEN signalling; ecm-receptor; KEGG: mmu04512
2. Col1a2 (Collagen alpha-2(I) chain): listed by CellChatDB v2, LIANA mouse consensus; COLLAGEN signalling; ecm-receptor; KEGG: mmu04512
3. Col2a1 (Collagen alpha-1(II) chain): listed by CellChatDB v2, LIANA mouse consensus; COLLAGEN signalling; ecm-receptor; KEGG: mmu04512
4. Col4a1 (Collagen alpha-1(IV) chain): listed by CellChatDB v2, LIANA mouse consensus; COLLAGEN signalling; ecm-receptor; KEGG: mmu04512
5. Col4a2 (Collagen alpha-2(IV) chain): listed by CellChatDB v2, LIANA mouse consensus; COLLAGEN signalling; ecm-receptor; KEGG: mmu04512
6. Col4a3 (Collagen alpha-3(IV) chain): listed by CellChatDB v2, LIANA mouse consensus; COLLAGEN signalling; ecm-receptor; KEGG: mmu04512
7. Col4a4 (Collagen alpha-4(IV) chain): listed by CellChatDB v2, LIANA mouse consensus; COLLAGEN signalling; ecm-receptor; KEGG: mmu04512
8. Col4a5 (Collagen alpha-5(IV) chain): listed by CellChatDB v2, LIANA mouse consensus; COLLAGEN signalling; ecm-receptor; KEGG: mmu04512
9. Col4a6: listed by CellChatDB v2, LIANA mouse consensus; COLLAGEN signalling; ecm-receptor; KEGG: mmu04512
10. Col6a1 (Collagen alpha-1(VI) chain): listed by CellChatDB v2, LIANA mouse consensus; COLLAGEN signalling; ecm-receptor; KEGG: mmu04512
11. Col6a2 (Collagen alpha-2(VI) chain): listed by CellChatDB v2, LIANA mouse consensus; COLLAGEN signalling; ecm-receptor; KEGG: mmu04512
12. Col6a3: listed by CellChatDB v2, LIANA mouse consensus; COLLAGEN signalling; ecm-receptor; KEGG: mmu04512
13. Col6a5 (Collagen alpha-5(VI) chain): listed by CellChatDB v2, LIANA mouse consensus; COLLAGEN signalling; ecm-receptor; KEGG: mmu04512
14. Col6a6 (Collagen alpha-6(VI) chain): listed by CellChatDB v2, LIANA mouse consensus; COLLAGEN signalling; ecm-receptor; KEGG: mmu04512
15. Col9a1 (Collagen alpha-1(IX) chain): listed by CellChatDB v2, LIANA mouse consensus; COLLAGEN signalling; ecm-receptor; KEGG: mmu04512
16. Col9a2 (Collagen alpha-2(IX) chain): listed by CellChatDB v2, LIANA mouse consensus; COLLAGEN signalling; ecm-receptor; KEGG: mmu04512
17. Col9a3: listed by CellChatDB v2, LIANA mouse consensus; COLLAGEN signalling; ecm-receptor; KEGG: mmu04512
18. Col10a1 (Collagen alpha-1(X) chain): listed by LIANA mouse consensus
19. Col11a1 (Collagen alpha-1(XI) chain): listed by LIANA mouse consensus
20. Col11a2 (Collagen alpha-2(XI) chain): listed by LIANA mouse consensus
21. Col12a1 (Collagen alpha-1(XII) chain): listed by LIANA mouse consensus
22. Col13a1 (Collagen alpha-1(XIII) chain): listed by LIANA mouse consensus
23. Col14a1 (Collagen alpha-1(XIV) chain): listed by LIANA mouse consensus
24. Col15a1 (Collagen alpha-1(XV) chain): listed by LIANA mouse consensus
25. Col16a1 (Collagen alpha-1(XVI) chain): listed by LIANA mouse consensus
26. Col18a1 (Collagen alpha-1(XVIII) chain): listed by LIANA mouse consensus
27. Col19a1 (Collagen alpha-1(XIX) chain): listed by LIANA mouse consensus
28. Col20a1 (Collagen alpha-1(XX) chain): listed by LIANA mouse consensus
29. Col22a1: listed by LIANA mouse consensus
30. Col24a1 (Collagen alpha-1(XXIV) chain): listed by LIANA mouse consensus
31. Col26a1 (Collagen alpha-1(XXVI) chain): listed by LIANA mouse consensus
32. Col27a1 (Collagen alpha-1(XXVII) chain): listed by LIANA mouse consensus
33. Col28a1 (Collagen alpha-1(XXVIII) chain): listed by LIANA mouse consensus
34. Col3a1 (Collagen alpha-1(III) chain): listed by LIANA mouse consensus
35. Col4a1|Col6a1|Col2a1: listed by Baccin 2020; ecm ligand; curators' verdict: correct; PMID 16988024
36. Col5a1 (Collagen alpha-1(V) chain): listed by LIANA mouse consensus
37. Col5a2 (Collagen alpha-2(V) chain): listed by LIANA mouse consensus
38. Col5a3: listed by LIANA mouse consensus
39. Col6a4 (Collagen alpha-4(VI) chain): listed by CellChatDB v2; COLLAGEN signalling; ecm-receptor; KEGG: mmu04512
40. Col7a1 (Collagen alpha-1(VII) chain): listed by LIANA mouse consensus
41. Col8a1 (Collagen alpha-1(VIII) chain): listed by LIANA mouse consensus
42. Col8a2 (Collagen alpha-2(VIII) chain): listed by LIANA mouse consensus
43. Lam: listed by Baccin 2020; ecm ligand; curators' verdict: correct; PMID 16988024